Enzyme: phosphoinositide phospholipase C
EC 3.1.4.11
Class: Hydrolases > Acting on ester bonds > Phosphoric-diester hydrolases
Systematic name: 1-phosphatidyl-1D-myo-inositol-4,5-bisphosphate inositoltrisphosphohydrolase
Also called: triphosphoinositide phosphodiesterase; phosphoinositidase C; 1-phosphatidylinositol-4,5-bisphosphate phosphodiesterase; monophosphatidylinositol phosphodiesterase; phosphatidylinositol phospholipase C; PI-PLC; 1-phosphatidyl-D-myo-inositol-4,5-bisphosphate inositoltrisphosphohydrolase

Reaction:
* 1-phosphatidyl-1D-myo-inositol 4,5-bisphosphate + H2O = 1D-myo-inositol 1,4,5-trisphosphate + diacylglycerol

Reactions in KEGG:
* 1-Phosphatidyl-D-myo-inositol + H2O <=> Inositol 1-phosphate + 1,2-Diacyl-sn-glycerol (R03332)
* 1-Phosphatidyl-1D-myo-inositol 4-phosphate + H2O <=> 1D-myo-Inositol 1,4-bisphosphate + 1,2-Diacyl-sn-glycerol (R10952)
* 1-Phosphatidyl-D-myo-inositol 4,5-bisphosphate + H2O <=> D-myo-Inositol 1,4,5-trisphosphate + 1,2-Diacyl-sn-glycerol (R03435)

Substrates:
* 1-phosphatidyl-1D-myo-inositol 4,5-bisphosphate; H2O

Products:
* 1D-myo-inositol 1,4,5-trisphosphate; diacylglycerol

Pathways:
* Inositol phosphate metabolism (map00562)
* Metabolic pathways (map01100)

Comment:
* These enzymes form some of the cyclic phosphate Ins(cyclic1,2)P(4,5)P2 as well as Ins(1,4,5)P3. They show activity towards phosphatidylinositol, i.e., the activity of EC 4.6.1.13, phosphatidylinositol diacylglycerol-lyase, in vitro at high [Ca2+]. Four beta-isoforms regulated by G-proteins, two gamma-forms regulated by tyrosine kinases, four delta-forms regulated at least in part by calcium and an epsilon-form, probably regulated by the oncogene ras, have been found.

Orthologs:
* phosphatidylinositol phospholipase C, beta (PLCB, K05858): human PLCB1, PLCB2, PLCB3, PLCB4
* phosphatidylinositol phospholipase C, gamma-1 (PLCG1, K01116): human PLCG1
* phosphatidylinositol phospholipase C, eta (PLCH, K19006): human PLCH1, PLCH2
* phosphatidylinositol phospholipase C, zeta (PLCZ, K05861): human PLCZ1
* phosphatidylinositol phospholipase C, gamma-2 (PLCG2, K05859): human PLCG2
* phosphatidylinositol phospholipase C, epsilon (PLCE, K05860): human PLCE1
* phosphatidylinositol phospholipase C, delta (PLCD, K05857): human PLCD3, PLCD1, PLCD4; budding yeast PLC1; Arabidopsis AT2G40116, PLC2, PLC9, PLC8, AT3G55940, PLC1, PLC5, PLC4

History:
* EC 3.1.4.11 created 1972, modified 2002

References:
* Downes CP and Michell RH. The polyphosphoinositide phosphodiesterase of erythrocyte membranes. Biochem J 198:133-40 (1981) PMID:6275838
* Thompson W and Dawson RM. The triphosphoinositide phosphodiesterase of brain tissue. Biochem J 91:237-43 (1964) PMID:4284484
* Rhee SG and Bae YS. Regulation of phosphoinositide-specific phospholipase C isozymes. J Biol Chem 272:15045-8 (1997) PMID:9182519
